Candidate Homo sapiens genes, from OCR of the figure and alias matching: APC, TNF, CD4
Candidate Mus musculus genes, from OCR of the figure and alias matching: Apc, Tnf, Cd4

Caption: TCM immune modulation and anti-inflammation. TCM treats SARS-CoV-2 infection by modulating the host immune system, which includes increasing the production of interferons (IFNs) at the onset of the disease, inhibiting Toll-like receptor (TLR)-mediated inflammatory response, suppressing the production of proinflammatory cytokines, and inducing the differentiation of T and B cells into effector immune cells. The representative TCMs acting on each pathway are listed in the green boxes. CD: cluster of differentiation; ISG: interferon-stimulated gene; AT: alveolar type; YLD: Yidu-toxicity blocking lung decoction.
Paper: Potential Treatment of COVID-19 with Traditional Chinese Medicine: What Herbs Can Help Win the Battle with SARS-CoV-2?. Lin Li, et al. Engineering (Beijing). 2022 Dec;19:139-152. PMC8552808, F3
Pathway figure: Treatment of COVID-19 with Traditional Chinese Medicine: What Herbs Can Help Win the Battle with SARS-CoV-2?
